Ntrk3 (MGI:MGI:97385)
GO-CAM causal activity model. Organism: Mus musculus.

Annotated activities:
- Ntrk3 acts causally upstream of or within lens fiber cell differentiation (occurs in lens fiber) [PMID 23136392]
- Ntrk3 acts causally upstream of or within neuronal action potential propagation [PMID 20553714]
- Ntrk3 acts causally upstream of or within myelination in peripheral nervous system [PMID 20553714]
- Ntrk3 acts causally upstream of or within positive regulation of apoptotic process [PMID 23954828]
- Ntrk3 acts causally upstream of or within positive regulation of axon extension involved in regeneration [PMID 16142215]
- Ntrk3 acts causally upstream of or within mechanoreceptor differentiation (occurs in fibula; results in acquisition of features of mechanoreceptor cell) [PMID 15376326]
- Ntrk3 has protein binding; input Dok5 [PMID 23954828]
- Ntrk3 has protein binding; input Ntf3 [PMID 11684666]
Other statements:
- Ntrk3 (located in cytoplasm (part of CNS neuron (sensu Vertebrata); part of trigeminal ganglion)) [PMID 10207144]
- Ntrk3 (part of signaling receptor complex) [PMID 23382219]